EC 3.1.22.4: crossover junction endodeoxyribonuclease (BRENDA)
Reaction: endonucleolytic cleavage at a junction such as a reciprocal single-stranded crossover between two homologous DNA duplexes (Holliday junction)
Class: Hydrolases > Acting on ester bonds > Endodeoxyribonucleases producing 3'-phosphomonoesters
Synonyms: 67RuvC, A22 resolvase, A22R protein, Afu-Hjc, Ape-Hjc, BLM-topoisomerase IIIalpha-RMI1-RMI2 complex, BpuJI, BTR complex, CCE1, crossover junction endodeoxyribonuclease, cruciform-cutting endonuclease, ECRuvC protein, Eme1, endo X3, endonuclease Hje, endonuclease RuvC, endonuclease VII, endonuclease VII resolvase, endonuclease X3, FPV resolvase, G44P protein, Gen-1, GEN1, GEN1 protein, HIM-6, HJ resolvase, HJ resolving enzyme, HJ-resolving enzyme, HJ-resolving nuclease, Hjc, hjc holliday junction resolvase, Hjc protein, Hjc resolvase, Hje, Hje endnuclease, Hje endonuclease, Hjr, Hjr protein, Holliday juction resolvase ruvC, Holliday junction endonuclease, Holliday junction endonuclease CCE1, Holliday junction nuclease ruvC, Holliday junction processing enzyme, Holliday junction resolvase, holliday junction resolvase hjc, Holliday junction resolvase RusA, Holliday junction resolvase SpCCE1, Holliday junction resolvase Ydc2, Holliday junction resolving enzyme, Holliday junction resolving enzyme Hjc, Holliday junction resolving enzyme Hje, Holliday junction resolving enzyme Hjr, Holliday junction-cleaving endonuclease, Holliday junction-resolving endoribonuclease, Holliday junction-resolving enzyme, Holliday junction-resolving enzyme Cce1, Holliday junction-resolving enzyme Hjc, Holliday junction-resolving enzymes, junction-resolving enzyme, mammalian HJ resolvase, MBP-RuvC, Mja-Hjc, More, Mth-Hjc, MUS-81, Mus81, Mus81 endonuclease, MUS81 endonuclease complex, Mus81 nuclease, Mus81-Eme1, Mus81-Eme1 endonuclease, Mus81-Eme1 endonuclease complex, Mus81-Eme1/Mms4, MUS81-EME1A complex, MUS81-EME1B complex, MUS81-EME2, Mus81-Mms4, Mus81-Mms4 endonuclease, Mus81-Mms4/Eme1 endonuclease, Mus81.Eme1 Holliday junction resolvase, Mus81/Eme1, Mus81/Mms4 complex, Mus81Mms4, Pab-Hjc, phage T7 endonuclease I, phage T7 junction-resolving enzyme endonuclease I, Pho-Hjc, RAD51C, RAP, REase, RecU, RecU endonuclease, RecU HJ resolvase, RecU Holliday junction resolvase, RecU Holliday-junction resolvase, RecU protein, RecU resolvase, RecUMge, resolvase, Resolvase of Telomeres, resolvase SIRV2, resolving enzyme CCE1, ResT, restriction endonuclease, RusA, RusA endonuclease, RusA Holliday junction resolvase, RuvA, ruvABC, RuvABC complex, RuvC, RuvC endonuclease, RuvC Holliday junction resolvase, RuvC junction resolvase, RuvC resolvase, SEND1, SLX-1, SLX-MUS complex, Slx1, SLX1-SLX4-MUS81-EME1 complex, Slx2, Slx3, Slx4, SpCCE1, SpCCe1 Holliday junction resolvase, T4 endo VII resolvase, T4 endonuclease VII, T4 gp49 endonuclease VII resolvase, T7 endonuclease I, telomere resolvase, TRF2, TTAGGG repeat factor 2, XPF-1, Yen1